Biosynthetic pathways of secondary metabolites
Regulation of Secondary Metabolism in the Penicillium Genus. Christelle El Hajj Assaf, et al. Int J Mol Sci. 2020 Dec;21(24):9462. PMC7763326, F1

Biosynthetic pathways of secondary metabolites. In grey boxes, the typical backbone of secondary metabolites. In grey, the main mycotoxins produced by these pathways. In red, the enzymes associated with each pathway. In blue, separate PKS and NRPS are involved in ochratoxin A (OTA) biosynthesis; NRPS: non-ribosomal peptide synthetase, PKS: polyketide synthase, TC: terpene cyclase, DMATS: dimethylallyl tryptophan synthase. In bold, mycotoxins produced by Penicillium species.
